OxMIF: a druggable isoform of macrophage migration inhibitory factor in cancer and inflammatory diseases
OxMIF: a druggable isoform of macrophage migration inhibitory factor in cancer and inflammatory diseases. Michael Thiele, et al. J Immunother Cancer. 2022;10(9):e005475. PMC9528626, F2

Role of MIF in activation of anti-apoptotic, pro-angiogenic, and pro-proliferative pathways. MIF binds the ligand-binding protein CD74 and the signal transducer CD44. The MIF-CD74-CD44 complex activates transcription factors that regulate the Src proto-oncogene, non-receptor tyrosine kinase (SRC) and ERK-MAPK pathways, which control gene expression and cellular proliferation. The MIF-CD74 interaction activates the AKT pathway via the mediation of kinases SRC and PI3K. MIF also interacts with JAB1 to activate the JNK and works as a co-activator of the transcription factor AP-1. MIF also limits the immunosuppressive effects of glucocorticoid and revokes the glucocorticoid-mediated inhibition of PLA2 and arachidonic acid production. MIF can inactivate p53-mediated apoptosis and growth arrest, and many pieces of evidence connect MIF with inflammation and tumorigenesis. AP-1, activator protein 1; ERK, extracellular signal-regulated kinase; GR, glucocorticoid receptor; IκB, inhibitor of NF-κB; JNK, JUN N-terminal kinase; MAPK, mitogen-activated protein kinase; MIF, macrophage migration inhibitory factor; NF-κB, nuclear factor kappa B. Figure has been modified from Osipyan A, Chen D, Dekker FJ. Epigenetic regulation in macrophage migration inhibitory factor (MIF)-mediated signaling in cancer and inflammation. Drug Discov Today 2021;26(7):1728–1734.

Candidate Homo sapiens genes, from OCR of the figure and alias matching: MIF, CD44, AN, SRC, CD74, CXCR2, CXCR4, MT-CO2
